manganese chloride (part 3 of 21)
Homo sapiens, Comparative Toxicogenomics Database, MeSH C025340

- [[sodium arsenite results in increased abundance of Arsenic] co-treated with [manganese chloride results in increased abundance of Manganese]] results in increased expression of BIRC3 mRNA (PMID 39836092)
- [manganese chloride results in increased abundance of Manganese] which results in decreased expression of BIRC6 mRNA (PMID 39836092)
- [[sodium arsenite results in increased abundance of Arsenic] co-treated with [manganese chloride results in increased abundance of Manganese]] results in decreased expression of BLCAP mRNA (PMID 39836092)
- [[sodium arsenite results in increased abundance of Arsenic] co-treated with [manganese chloride results in increased abundance of Manganese]] results in decreased expression of BLM mRNA (PMID 39836092)
- [manganese chloride results in increased abundance of Manganese] which results in increased expression of BLOC1S3 mRNA (PMID 39836092)
- [[sodium arsenite results in increased abundance of Arsenic] co-treated with [manganese chloride results in increased abundance of Manganese]] results in increased expression of BLOC1S3 mRNA (PMID 39836092)
- [manganese chloride results in increased abundance of Manganese] which results in decreased expression of BLVRA mRNA (PMID 39836092)
- [[sodium arsenite results in increased abundance of Arsenic] co-treated with [manganese chloride results in increased abundance of Manganese]] results in increased expression of BMAL2 mRNA (PMID 39836092)
- [[sodium arsenite results in increased abundance of Arsenic] co-treated with [manganese chloride results in increased abundance of Manganese]] results in decreased expression of BMERB1 mRNA (PMID 39836092)
- [[sodium arsenite results in increased abundance of Arsenic] co-treated with [manganese chloride results in increased abundance of Manganese]] results in decreased expression of BMPR1A mRNA (PMID 39836092)
- [[sodium arsenite results in increased abundance of Arsenic] co-treated with [manganese chloride results in increased abundance of Manganese]] results in decreased expression of BMPR2 mRNA (PMID 39836092)
- [[sodium arsenite results in increased abundance of Arsenic] co-treated with [manganese chloride results in increased abundance of Manganese]] results in increased expression of BNC1 mRNA (PMID 39836092)
- [[sodium arsenite results in increased abundance of Arsenic] co-treated with [manganese chloride results in increased abundance of Manganese]] results in decreased expression of BNC2 mRNA (PMID 39836092)
- [manganese chloride results in increased abundance of Manganese] which results in decreased expression of BNIP1 mRNA (PMID 39836092)
- [[sodium arsenite results in increased abundance of Arsenic] co-treated with [manganese chloride results in increased abundance of Manganese]] results in increased expression of BNIP3 mRNA (PMID 39836092)
- [manganese chloride results in increased abundance of Manganese] which results in increased expression of BNIP3L mRNA (PMID 39836092)
- [[sodium arsenite results in increased abundance of Arsenic] co-treated with [manganese chloride results in increased abundance of Manganese]] results in decreased expression of BOD1L1 mRNA (PMID 39836092)
- [manganese chloride results in increased abundance of Manganese] which results in decreased expression of BOK mRNA (PMID 39836092)
- [[sodium arsenite results in increased abundance of Arsenic] co-treated with [manganese chloride results in increased abundance of Manganese]] results in increased expression of BPNT1 mRNA (PMID 39836092)
- [[sodium arsenite results in increased abundance of Arsenic] co-treated with [manganese chloride results in increased abundance of Manganese]] results in decreased expression of BRCA1 mRNA (PMID 39836092)
- [manganese chloride results in increased abundance of Manganese] which results in decreased expression of BRD9 mRNA (PMID 39836092)
- [[sodium arsenite results in increased abundance of Arsenic] co-treated with [manganese chloride results in increased abundance of Manganese]] results in increased expression of BRF2 mRNA (PMID 39836092)
- [manganese chloride results in increased abundance of Manganese] which results in increased expression of BRWD3 mRNA (PMID 39836092)
- [[sodium arsenite results in increased abundance of Arsenic] co-treated with [manganese chloride results in increased abundance of Manganese]] results in increased expression of BSDC1 mRNA (PMID 39836092)
- [manganese chloride results in increased abundance of Manganese] which results in decreased expression of BTAF1 mRNA (PMID 39836092)
- [[sodium arsenite results in increased abundance of Arsenic] co-treated with [manganese chloride results in increased abundance of Manganese]] results in decreased expression of BTAF1 mRNA (PMID 39836092)
- [[sodium arsenite results in increased abundance of Arsenic] co-treated with [manganese chloride results in increased abundance of Manganese]] results in decreased expression of BTBD2 mRNA (PMID 39836092)
- [[sodium arsenite results in increased abundance of Arsenic] co-treated with [manganese chloride results in increased abundance of Manganese]] results in decreased expression of BTBD3 mRNA (PMID 39836092)
- [[sodium arsenite results in increased abundance of Arsenic] co-treated with [manganese chloride results in increased abundance of Manganese]] results in decreased expression of BTBD6 mRNA (PMID 39836092)
- [[sodium arsenite results in increased abundance of Arsenic] co-treated with [manganese chloride results in increased abundance of Manganese]] results in decreased expression of BTBD9 mRNA (PMID 39836092)
- [[sodium arsenite results in increased abundance of Arsenic] co-treated with [manganese chloride results in increased abundance of Manganese]] results in increased expression of BTN2A1 mRNA (PMID 39836092)
- [[sodium arsenite results in increased abundance of Arsenic] co-treated with [manganese chloride results in increased abundance of Manganese]] results in decreased expression of BTN3A1 mRNA (PMID 39836092)
- [[sodium arsenite results in increased abundance of Arsenic] co-treated with [manganese chloride results in increased abundance of Manganese]] results in decreased expression of BTN3A2 mRNA (PMID 39836092)
- [[sodium arsenite results in increased abundance of Arsenic] co-treated with [manganese chloride results in increased abundance of Manganese]] results in decreased expression of BUD13 mRNA (PMID 39836092)
- [[sodium arsenite results in increased abundance of Arsenic] co-treated with [manganese chloride results in increased abundance of Manganese]] results in increased expression of BUD23 mRNA (PMID 39836092)
- [[sodium arsenite results in increased abundance of Arsenic] co-treated with [manganese chloride results in increased abundance of Manganese]] results in increased expression of BUD31 mRNA (PMID 39836092)
- [[sodium arsenite results in increased abundance of Arsenic] co-treated with [manganese chloride results in increased abundance of Manganese]] results in decreased expression of C10ORF95-AS1 mRNA (PMID 39836092)
- [manganese chloride results in increased abundance of Manganese] which results in increased expression of C12ORF43 mRNA (PMID 39836092)
- [[sodium arsenite results in increased abundance of Arsenic] co-treated with [manganese chloride results in increased abundance of Manganese]] results in increased expression of C12ORF43 mRNA (PMID 39836092)
- [manganese chloride results in increased abundance of Manganese] which results in increased expression of C15ORF61 mRNA (PMID 39836092)
- [manganese chloride results in increased abundance of Manganese] which results in increased expression of C16ORF87 mRNA (PMID 39836092)
- [[sodium arsenite results in increased abundance of Arsenic] co-treated with [manganese chloride results in increased abundance of Manganese]] results in decreased expression of C18ORF54 mRNA (PMID 39836092)
- [manganese chloride results in increased abundance of Manganese] which results in increased expression of C1ORF159 mRNA (PMID 39836092)
- [manganese chloride results in increased abundance of Manganese] which results in increased expression of C1ORF198 mRNA (PMID 39836092)
- [[sodium arsenite results in increased abundance of Arsenic] co-treated with [manganese chloride results in increased abundance of Manganese]] results in decreased expression of C1ORF21 mRNA (PMID 39836092)
- [[sodium arsenite results in increased abundance of Arsenic] co-treated with [manganese chloride results in increased abundance of Manganese]] results in increased expression of C1ORF74 mRNA (PMID 39836092)
- [[sodium arsenite results in increased abundance of Arsenic] co-treated with [manganese chloride results in increased abundance of Manganese]] results in increased expression of C1QBP mRNA (PMID 39836092)
- [[sodium arsenite results in increased abundance of Arsenic] co-treated with [manganese chloride results in increased abundance of Manganese]] results in decreased expression of C1QL4 mRNA (PMID 39836092)
- [[sodium arsenite results in increased abundance of Arsenic] co-treated with [manganese chloride results in increased abundance of Manganese]] results in decreased expression of C1QTNF6 mRNA (PMID 39836092)
- [[sodium arsenite results in increased abundance of Arsenic] co-treated with [manganese chloride results in increased abundance of Manganese]] results in decreased expression of C1RL mRNA (PMID 39836092)
- [[sodium arsenite results in increased abundance of Arsenic] co-treated with [manganese chloride results in increased abundance of Manganese]] results in increased expression of C2ORF42 mRNA (PMID 39836092)
- [manganese chloride results in increased abundance of Manganese] which results in decreased expression of C5AR1 mRNA (PMID 39836092)
- [[sodium arsenite results in increased abundance of Arsenic] co-treated with [manganese chloride results in increased abundance of Manganese]] results in decreased expression of C5ORF24 mRNA (PMID 39836092)
- [[sodium arsenite results in increased abundance of Arsenic] co-treated with [manganese chloride results in increased abundance of Manganese]] results in decreased expression of C6ORF120 mRNA (PMID 39836092)
- [manganese chloride results in increased abundance of Manganese] which results in increased expression of C6ORF132 mRNA (PMID 39836092)
- [[sodium arsenite results in increased abundance of Arsenic] co-treated with [manganese chloride results in increased abundance of Manganese]] results in increased expression of C6ORF132 mRNA (PMID 39836092)
- [manganese chloride results in increased abundance of Manganese] which results in increased expression of C7ORF25 mRNA (PMID 39836092)
- [[sodium arsenite results in increased abundance of Arsenic] co-treated with [manganese chloride results in increased abundance of Manganese]] results in increased expression of C8ORF33 mRNA (PMID 39836092)
- [manganese chloride results in increased abundance of Manganese] which results in increased expression of C9ORF78 mRNA (PMID 39836092)
- [[sodium arsenite results in increased abundance of Arsenic] co-treated with [manganese chloride results in increased abundance of Manganese]] results in decreased expression of CAAP1 mRNA (PMID 39836092)
- [[sodium arsenite results in increased abundance of Arsenic] co-treated with [manganese chloride results in increased abundance of Manganese]] results in increased expression of CACNB1 mRNA (PMID 39836092)
- [[sodium arsenite results in increased abundance of Arsenic] co-treated with [manganese chloride results in increased abundance of Manganese]] results in decreased expression of CACNG4 mRNA (PMID 39836092)
- [[sodium arsenite results in increased abundance of Arsenic] co-treated with [manganese chloride results in increased abundance of Manganese]] results in increased expression of CACYBP mRNA (PMID 39836092)
- [manganese chloride results in increased abundance of Manganese] which results in decreased expression of CAD mRNA (PMID 39836092)
- [[sodium arsenite results in increased abundance of Arsenic] co-treated with [manganese chloride results in increased abundance of Manganese]] results in increased expression of CADM4 mRNA (PMID 39836092)
- [[sodium arsenite results in increased abundance of Arsenic] co-treated with [manganese chloride results in increased abundance of Manganese]] results in decreased expression of CALCOCO1 mRNA (PMID 39836092)
- [[sodium arsenite results in increased abundance of Arsenic] co-treated with [manganese chloride results in increased abundance of Manganese]] results in increased expression of CALD1 mRNA (PMID 39836092)
- [manganese chloride results in increased abundance of Manganese] which results in increased expression of CALHM2 mRNA (PMID 39836092)
- [[sodium arsenite results in increased abundance of Arsenic] co-treated with [manganese chloride results in increased abundance of Manganese]] results in increased expression of CALHM2 mRNA (PMID 39836092)
- [manganese chloride results in increased abundance of Manganese] which results in increased expression of CAMLG mRNA (PMID 39836092)
- [[sodium arsenite results in increased abundance of Arsenic] co-treated with [manganese chloride results in increased abundance of Manganese]] results in increased expression of CAMLG mRNA (PMID 39836092)
- [[sodium arsenite results in increased abundance of Arsenic] co-treated with [manganese chloride results in increased abundance of Manganese]] results in increased expression of CAMSAP1 mRNA (PMID 39836092)
- [[sodium arsenite results in increased abundance of Arsenic] co-treated with [manganese chloride results in increased abundance of Manganese]] results in decreased expression of CARD10 mRNA (PMID 39836092)
- [manganese chloride results in increased abundance of Manganese] which results in increased expression of CARD8 mRNA (PMID 39836092)
- [[sodium arsenite results in increased abundance of Arsenic] co-treated with [manganese chloride results in increased abundance of Manganese]] results in decreased expression of CARMIL1 mRNA (PMID 39836092)
- [manganese chloride results in increased abundance of Manganese] which results in increased expression of CARNS1 mRNA (PMID 39836092)
- [[sodium arsenite results in increased abundance of Arsenic] co-treated with [manganese chloride results in increased abundance of Manganese]] results in decreased expression of CASK mRNA (PMID 39836092)
- Deferoxamine promotes the reaction [manganese chloride results in increased cleavage of and results in increased activity of CASP12 protein] (PMID 23764342)
- manganese chloride results in increased cleavage of and results in increased activity of CASP12 protein (PMID 23764342)
- Deferoxamine promotes the reaction [manganese chloride results in increased activity of CASP3 protein] (PMID 23764342)
- SNCA protein inhibits the reaction [manganese chloride results in increased activity of CASP3 protein] (PMID 25416158)
- [[sodium arsenite results in increased abundance of Arsenic] co-treated with [manganese chloride results in increased abundance of Manganese]] results in increased expression of CASP4 mRNA (PMID 39836092)
- [manganese chloride results in increased abundance of Manganese] which results in decreased expression of CASP6 mRNA (PMID 39836092)
- [manganese chloride results in increased abundance of Manganese] which results in increased expression of CASP8 mRNA (PMID 39836092)
- [[sodium arsenite results in increased abundance of Arsenic] co-treated with [manganese chloride results in increased abundance of Manganese]] results in increased expression of CASP8 mRNA (PMID 39836092)
- SNCA protein inhibits the reaction [manganese chloride results in increased activity of CASP9 protein] (PMID 25416158)
- [manganese chloride results in increased abundance of Manganese] which results in increased expression of CASZ1 mRNA (PMID 39836092)
- [[sodium arsenite results in increased abundance of Arsenic] co-treated with [manganese chloride results in increased abundance of Manganese]] results in increased expression of CASZ1 mRNA (PMID 39836092)
- [[sodium arsenite results in increased abundance of Arsenic] co-treated with [manganese chloride results in increased abundance of Manganese]] results in decreased expression of CAV2 mRNA (PMID 39836092)
- [[sodium arsenite results in increased abundance of Arsenic] co-treated with [manganese chloride results in increased abundance of Manganese]] results in increased expression of CBR1 mRNA (PMID 39836092)
- [manganese chloride results in increased abundance of Manganese] which results in decreased expression of CBS mRNA (PMID 39836092)
- [[sodium arsenite results in increased abundance of Arsenic] co-treated with [manganese chloride results in increased abundance of Manganese]] results in increased expression of CBX4 mRNA (PMID 39836092)
- [[sodium arsenite results in increased abundance of Arsenic] co-treated with [manganese chloride results in increased abundance of Manganese]] results in increased expression of CBX6 mRNA (PMID 39836092)
- [[sodium arsenite results in increased abundance of Arsenic] co-treated with [manganese chloride results in increased abundance of Manganese]] results in decreased expression of CCBE1 mRNA (PMID 39836092)
- [[sodium arsenite results in increased abundance of Arsenic] co-treated with [manganese chloride results in increased abundance of Manganese]] results in decreased expression of CCDC136 mRNA (PMID 39836092)
- [manganese chloride results in increased abundance of Manganese] which results in decreased expression of CCDC137 mRNA (PMID 39836092)
- [[sodium arsenite results in increased abundance of Arsenic] co-treated with [manganese chloride results in increased abundance of Manganese]] results in decreased expression of CCDC14 mRNA (PMID 39836092)
- [[sodium arsenite results in increased abundance of Arsenic] co-treated with [manganese chloride results in increased abundance of Manganese]] results in decreased expression of CCDC144NL-AS1 mRNA (PMID 39836092)
- [manganese chloride results in increased abundance of Manganese] which results in increased expression of CCDC174 mRNA (PMID 39836092)
- [manganese chloride results in increased abundance of Manganese] which results in increased expression of CCDC18 mRNA (PMID 39836092)
- [manganese chloride results in increased abundance of Manganese] which results in increased expression of CCDC43 mRNA (PMID 39836092)
- [[sodium arsenite results in increased abundance of Arsenic] co-treated with [manganese chloride results in increased abundance of Manganese]] results in increased expression of CCDC43 mRNA (PMID 39836092)
- [[sodium arsenite results in increased abundance of Arsenic] co-treated with [manganese chloride results in increased abundance of Manganese]] results in increased expression of CCDC59 mRNA (PMID 39836092)
- [[sodium arsenite results in increased abundance of Arsenic] co-treated with [manganese chloride results in increased abundance of Manganese]] results in decreased expression of CCDC74A mRNA (PMID 39836092)
- [[sodium arsenite results in increased abundance of Arsenic] co-treated with [manganese chloride results in increased abundance of Manganese]] results in decreased expression of CCDC74B mRNA (PMID 39836092)
- [[sodium arsenite results in increased abundance of Arsenic] co-treated with [manganese chloride results in increased abundance of Manganese]] results in increased expression of CCDC77 mRNA (PMID 39836092)
- [manganese chloride results in increased abundance of Manganese] which results in decreased expression of CCDC85A mRNA (PMID 39836092)
- [[sodium arsenite results in increased abundance of Arsenic] co-treated with [manganese chloride results in increased abundance of Manganese]] results in decreased expression of CCDC85A mRNA (PMID 39836092)
- [manganese chloride results in increased abundance of Manganese] which results in decreased expression of CCDC85C mRNA (PMID 39836092)
- [[sodium arsenite results in increased abundance of Arsenic] co-treated with [manganese chloride results in increased abundance of Manganese]] results in increased expression of CCDC86 mRNA (PMID 39836092)
- [[sodium arsenite results in increased abundance of Arsenic] co-treated with [manganese chloride results in increased abundance of Manganese]] results in decreased expression of CCDC88A mRNA (PMID 39836092)
- [[sodium arsenite results in increased abundance of Arsenic] co-treated with [manganese chloride results in increased abundance of Manganese]] results in decreased expression of CCDC92 mRNA (PMID 39836092)
- manganese chloride inhibits the reaction [CCL2 protein results in increased expression of ICAM1 protein] (PMID 23329836)
- manganese chloride inhibits the reaction [Glucose results in increased secretion of CCL2 protein] (PMID 23329836)
- [[sodium arsenite results in increased abundance of Arsenic] co-treated with [manganese chloride results in increased abundance of Manganese]] results in increased expression of CCN2 mRNA (PMID 39836092)
- [[sodium arsenite results in increased abundance of Arsenic] co-treated with [manganese chloride results in increased abundance of Manganese]] results in decreased expression of CCNA2 mRNA (PMID 39836092)
- [manganese chloride results in increased abundance of Manganese] which results in decreased expression of CCNB1 mRNA (PMID 38503349)
- [[sodium arsenite results in increased abundance of Arsenic] co-treated with [manganese chloride results in increased abundance of Manganese]] results in increased expression of CCNC mRNA (PMID 39836092)
- [manganese chloride results in increased abundance of Manganese] which results in increased expression of CCND1 mRNA (PMID 38503349)
- [[sodium arsenite results in increased abundance of Arsenic] co-treated with [manganese chloride results in increased abundance of Manganese]] results in increased expression of CCND1 mRNA (PMID 39836092)
- [manganese chloride results in increased abundance of Manganese] which results in decreased expression of CCNE1 mRNA (PMID 38503349, 39836092)
- [manganese chloride results in increased abundance of Manganese] which results in decreased expression of CCNE1 protein (PMID 38503349)
- [[sodium arsenite results in increased abundance of Arsenic] co-treated with [manganese chloride results in increased abundance of Manganese]] results in decreased expression of CCNE2 mRNA (PMID 39836092)
- [manganese chloride results in increased abundance of Manganese] which results in increased expression of CCNG1 mRNA (PMID 39836092)
- [[sodium arsenite results in increased abundance of Arsenic] co-treated with [manganese chloride results in increased abundance of Manganese]] results in decreased expression of CCNG2 mRNA (PMID 39836092)
- [manganese chloride results in increased abundance of Manganese] which results in increased expression of CCNJ mRNA (PMID 39836092)
- [[sodium arsenite results in increased abundance of Arsenic] co-treated with [manganese chloride results in increased abundance of Manganese]] results in increased expression of CCNJ mRNA (PMID 39836092)
- [manganese chloride results in increased abundance of Manganese] which results in increased expression of CCSAP mRNA (PMID 39836092)
- [[sodium arsenite results in increased abundance of Arsenic] co-treated with [manganese chloride results in increased abundance of Manganese]] results in increased expression of CCSAP mRNA (PMID 39836092)
- [[sodium arsenite results in increased abundance of Arsenic] co-treated with [manganese chloride results in increased abundance of Manganese]] results in increased expression of CCT4 mRNA (PMID 39836092)
- [manganese chloride results in increased abundance of Manganese] which results in decreased expression of CCT7 mRNA (PMID 39836092)
- [[sodium arsenite results in increased abundance of Arsenic] co-treated with [manganese chloride results in increased abundance of Manganese]] results in decreased expression of CD109 mRNA (PMID 39836092)
- [[sodium arsenite results in increased abundance of Arsenic] co-treated with [manganese chloride results in increased abundance of Manganese]] results in decreased expression of CD24 mRNA (PMID 39836092)
- [[sodium arsenite results in increased abundance of Arsenic] co-treated with [manganese chloride results in increased abundance of Manganese]] results in decreased expression of CD248 mRNA (PMID 39836092)
- [manganese chloride results in increased abundance of Manganese] which results in increased expression of CD274 mRNA (PMID 39836092)
- [manganese chloride co-treated with LCK protein] results in increased phosphorylation of CD28 protein (PMID 8662792)
- manganese chloride promotes the reaction [Tetradecanoylphorbol Acetate results in increased phosphorylation of CD28 protein] (PMID 8662792)
- Tetradecanoylphorbol Acetate inhibits the reaction [[manganese chloride co-treated with LCK protein] results in increased phosphorylation of CD28 protein] (PMID 8662792)
- [manganese chloride results in increased abundance of Manganese] which results in increased expression of CD320 mRNA (PMID 39836092)
- [[sodium arsenite results in increased abundance of Arsenic] co-treated with [manganese chloride results in increased abundance of Manganese]] results in increased expression of CD320 mRNA (PMID 39836092)
- [[sodium arsenite results in increased abundance of Arsenic] co-treated with [manganese chloride results in increased abundance of Manganese]] results in increased expression of CD68 mRNA (PMID 39836092)
- [[sodium arsenite results in increased abundance of Arsenic] co-treated with [manganese chloride results in increased abundance of Manganese]] results in increased expression of CD82 mRNA (PMID 39836092)
- [[sodium arsenite results in increased abundance of Arsenic] co-treated with [manganese chloride results in increased abundance of Manganese]] results in increased expression of CD83 mRNA (PMID 39836092)
- [manganese chloride results in increased abundance of Manganese] which results in decreased expression of CD99 mRNA (PMID 39836092)
- [[sodium arsenite results in increased abundance of Arsenic] co-treated with [manganese chloride results in increased abundance of Manganese]] results in decreased expression of CD99 mRNA (PMID 39836092)
- [[sodium arsenite results in increased abundance of Arsenic] co-treated with [manganese chloride results in increased abundance of Manganese]] results in decreased expression of CD99L2 mRNA (PMID 39836092)
- [manganese chloride results in increased abundance of Manganese] which results in increased expression of CDADC1 mRNA (PMID 39836092)
- [[sodium arsenite results in increased abundance of Arsenic] co-treated with [manganese chloride results in increased abundance of Manganese]] results in increased expression of CDADC1 mRNA (PMID 39836092)
- [[sodium arsenite results in increased abundance of Arsenic] co-treated with [manganese chloride results in increased abundance of Manganese]] results in increased expression of CDC25A mRNA (PMID 39836092)
- [manganese chloride results in increased abundance of Manganese] which results in decreased expression of CDC25B mRNA (PMID 39836092)
- [[sodium arsenite results in increased abundance of Arsenic] co-treated with [manganese chloride results in increased abundance of Manganese]] results in decreased expression of CDC25B mRNA (PMID 39836092)
- [manganese chloride results in increased abundance of Manganese] which results in decreased expression of CDC42BPB mRNA (PMID 39836092)
- [[sodium arsenite results in increased abundance of Arsenic] co-treated with [manganese chloride results in increased abundance of Manganese]] results in decreased expression of CDC42EP3 mRNA (PMID 39836092)
- [[sodium arsenite results in increased abundance of Arsenic] co-treated with [manganese chloride results in increased abundance of Manganese]] results in decreased expression of CDC45 mRNA (PMID 39836092)
- [[sodium arsenite results in increased abundance of Arsenic] co-treated with [manganese chloride results in increased abundance of Manganese]] results in decreased expression of CDCA2 mRNA (PMID 39836092)
- [[sodium arsenite results in increased abundance of Arsenic] co-treated with [manganese chloride results in increased abundance of Manganese]] results in decreased expression of CDCP1 mRNA (PMID 39836092)
- [[sodium arsenite results in increased abundance of Arsenic] co-treated with [manganese chloride results in increased abundance of Manganese]] results in decreased expression of CDH24 mRNA (PMID 39836092)
- [[sodium arsenite results in increased abundance of Arsenic] co-treated with [manganese chloride results in increased abundance of Manganese]] results in decreased expression of CDK10 mRNA (PMID 39836092)
- [manganese chloride results in increased abundance of Manganese] which results in decreased expression of CDK12 mRNA (PMID 39836092)
- [[sodium arsenite results in increased abundance of Arsenic] co-treated with [manganese chloride results in increased abundance of Manganese]] results in decreased expression of CDK2 mRNA (PMID 39836092)
- [[sodium arsenite results in increased abundance of Arsenic] co-treated with [manganese chloride results in increased abundance of Manganese]] results in decreased expression of CDK2AP2 mRNA (PMID 39836092)
- [manganese chloride results in increased abundance of Manganese] which results in decreased expression of CDK5RAP3 mRNA (PMID 39836092)
- [[sodium arsenite results in increased abundance of Arsenic] co-treated with [manganese chloride results in increased abundance of Manganese]] results in decreased expression of CDK5RAP3 mRNA (PMID 39836092)
- [[sodium arsenite results in increased abundance of Arsenic] co-treated with [manganese chloride results in increased abundance of Manganese]] results in increased expression of CDK6 mRNA (PMID 39836092)
